Drug group: UGT2B17 substrate
KEGG drug group DG03181

[Class]
  Metabolizing enzyme substrate
  DG02924  UGT substrate

[Members]
  D11000  Vamorolone (USAN/INN)  <US>
  Asciminib
  D11403  Asciminib (USAN/INN)
  D11404  Asciminib hydrochloride (JAN/USAN)  <JP/US>
  D11954  Belzutifan (JAN/USAN/INN)  <JP/US>
